FRS-mediated FGFR3 signaling

Organism: Homo sapiens
Source: Reactome R-HSA-5654706

Part of: Downstream signaling of activated FGFR3

The FRS family of scaffolding adaptor proteins has two members, FRS2 (also known as FRS2 alpha) and FRS3 (also known as FRS2beta or SNT-2). Activation of FGFR tyrosine kinase allows FRS proteins to become phosphorylated on tyrosine residues and then bind to the adaptor GRB2 and the tyrosine phosphatase PPTN11/SHP2. Subsequently, PPTN11 activates the RAS-MAP kinase pathway and GRB2 activates the RAS-MAP kinase , PI-3-kinase and ubiquitinations/degradation pathways by binding to SOS, GAB1 and CBL, respectively, via the SH3 domains of GRB2. FRS2 acts as a central mediator in FGF signaling mainly because it induces sustained levels of activation of ERK with ubiquitous expression.
Evidence (PubMed): 10377388, 15863030, 18452557, 11447289, 16682955, 9182757

Steps in order:

(1) Activated FGFR3 binds FRS2
FRS2 (also known as FRS2alpha) is broadly expressed in adult and fetal tissues. Membrane-bound FRS2 interacts with FGFR as a first step in the phosphorylation of this docking protein. The juxtamembrane binding site for FRS2 does not contain tyrosine, so binding may be independent of receptor activation and/or constitutive. Activation of the FGFR receptor is required for FRS2 phosphorylation and subsequent recruitment of downstream effectors.
Activated FGFR3 + FRS2 → Activated FGFR3:FRS2
Compartment: plasma membrane
Where:
  Activated FGFR3 = any of Activated FGFR3b homodimer, Activated FGFR3c homodimer
  Activated FGFR3b homodimer = complex of 2 FGFR3b-binding FGFs, HS, 2 p-6Y-FGFR3b
  FGFR3b-binding FGFs = any of FGF1, FGF8-1, FGF9, FGF17-1, FGF18, FGF20
  HS = heparan sulfate
  p-6Y-FGFR3b: with O4'-phospho-L-tyrosine at 579, O4'-phospho-L-tyrosine at 649, O4'-phospho-L-tyrosine at 650, O4'-phospho-L-tyrosine at 726, O4'-phospho-L-tyrosine at 762, O4'-phospho-L-tyrosine at 772
  Activated FGFR3c homodimer = complex of 2 FGFR3c-binding FGFs, HS, 2 p-6Y-FGFR3c
  FGFR3c-binding FGFs = any of FGF1, FGF2(143-288), FGF4, FGF5-1, FGF8-1, FGF9, FGF16, FGF17-1, FGF18, FGF20, GalNAc-T178-FGF23(25-251)
  GalNAc-T178-FGF23(25-251): with O-(N-acetylamino)galactosyl-L-threonine at 178
  p-6Y-FGFR3c: with O4'-phospho-L-tyrosine at 577, O4'-phospho-L-tyrosine at 647, O4'-phospho-L-tyrosine at 648, O4'-phospho-L-tyrosine at 724, O4'-phospho-L-tyrosine at 760, O4'-phospho-L-tyrosine at 770
  Activated FGFR3:FRS2 = complex of Activated FGFR3, FRS2
Evidence (PubMed): 18373495, 10629055, 9660748
Follows, from another pathway: Autocatalytic phosphorylation of FGFR3b (in FGFR3b ligand binding and activation); Autocatalytic phosphorylation of FGFR3c (in FGFR3c ligand binding and activation)
Followed by: step 2

(2) Activated FGFR3 phosphorylates FRS2
FRS2 (also known as FRS alpha is activated through tyrosine phosphorylation catalyzed by the protein kinase domain of the activated FGFR. FRS2 contains four binding sites for the adaptor protein GRB2 at residues Y196, Y306, Y349 and Y392, and two binding sites for the protein tyrosine phosphatase PPTN11/SHP2 at residues Y436 and Y471. Different FGFR isoforms may generate different phosphorylation patterns on FRS2 leading to alternate downstream signaling.
Activated FGFR3:FRS2 [plasma membrane] + 6 ATP [cytosol] → Activated FGFR3:p-FRS2 [plasma membrane] + 6 ADP [cytosol]
Enzyme or catalyst: Activated FGFR3:FRS2 [plasma membrane], protein tyrosine kinase activity (EC 2.7.10.2)
Inhibitors (-): Activated FGFR3:p-8T-FRS2 [plasma membrane]
Where:
  Activated FGFR3:p-FRS2 = complex of Activated FGFR3, p-6Y-FRS2(1-508)
  p-6Y-FRS2(1-508): with O4'-phospho-L-tyrosine at 436, O4'-phospho-L-tyrosine at 196, O4'-phospho-L-tyrosine at 306, O4'-phospho-L-tyrosine at 349, O4'-phospho-L-tyrosine at 392, O4'-phospho-L-tyrosine at 471
  Activated FGFR3:p-8T-FRS2 = complex of p-8T-FRS2, Activated FGFR3
  p-8T-FRS2: with O-phospho-L-threonine at 132, O-phospho-L-threonine at 135, O-phospho-L-threonine at 138, O-phospho-L-threonine at 376, O-phospho-L-threonine at 452, O-phospho-L-threonine at 455, O-phospho-L-threonine at 458, O-phospho-L-threonine at 463
Evidence (PubMed): 12026167, 9632781, 8780727, 9182757
Followed by: step 8, step 5
Leads on, in another pathway, to: Activated FGFR3:p-FRS2 binds GRB2:GAB1:PIK3R1 (in PI-3K cascade:FGFR3)

(3) Activated FGFR3 binds FRS3
FRS3 (also known as FRS2beta) is predominantly expressed in the developing and adult neuroepithelium. As is the case for FRS2 (also known as FRS2alpha), binding of FRS3 to FGFR may be constitutive and/or independent of receptor activation. Elements of the downstream signaling mediated by the two FRS family members appear to be at least partially conserved, as FRS3 is phosphorylated upon FGF stimulation, binds PPTN11/SHP2 and GRB2 and results in ERK activation. Moreover, expression of FRS3 in FRS2-/- MEFs restores ERK activation.
Activated FGFR3 + FRS3 → Activated FGFR3:FRS3
Compartment: plasma membrane
Where:
  Activated FGFR3:FRS3 = complex of Activated FGFR3, FRS3
Evidence (PubMed): 19187780, 15094036, 10629055, 9660748
Follows, from another pathway: Autocatalytic phosphorylation of FGFR3b (in FGFR3b ligand binding and activation); Autocatalytic phosphorylation of FGFR3c (in FGFR3c ligand binding and activation)
Followed by: step 4

(4) Activated FGFR3 phosphorylates FRS3
FRS3 (also known as FRS2 beta) is activated through tyrosine phosphorylation catalyzed by the protein kinase domain of the activated FGFR. By sequence comparison, FRS3 has the 2 PPTN11/SHP2-binding sites and has three of the four GRB2-binding sites.
Activated FGFR3:FRS3 [plasma membrane] + 5 ATP [cytosol] → Activated FGFR3:p-FRS3 [plasma membrane] + 5 ADP [cytosol]
Enzyme or catalyst: Activated FGFR3:FRS3 [plasma membrane], protein tyrosine kinase activity (EC 2.7.10.2)
Where:
  Activated FGFR3:p-FRS3 = complex of Activated FGFR3, p-5Y-FRS3
  p-5Y-FRS3: with O4'-phospho-L-tyrosine at 192, O4'-phospho-L-tyrosine at 287, O4'-phospho-L-tyrosine at 322, O4'-phospho-L-tyrosine at 417, O4'-phospho-L-tyrosine at 455
Evidence (PubMed): 12419216, 9182757
Followed by: step 8, step 5

(5) Activated FGFR3:p-FRS bind to PPTN11
p-FRS2 has two PPTN11/SHP2-binding sites at pY436 and pY471.
Activated FGFR3:p-FRS [plasma membrane] + PTPN11 [cytosol] → Activated FGFR3:p-FRS:PTPN11 [plasma membrane]
Where:
  Activated FGFR3:p-FRS = any of Activated FGFR3:p-FRS2, Activated FGFR3:p-FRS3
  Activated FGFR3:p-FRS:PTPN11 = complex of Activated FGFR3:p-FRS, PTPN11
Evidence (PubMed): 14534538, 9632781
Followed by: step 6

(6) Activated FGFR3 phosphorylates PPTN11
Tyrosine phosphorylation of PPTN11/SHP2 by FGFR kinase is required for activation of the phosphatase activity of PPTN11 and for downstream signaling. Tyrosine phosphorylated PPTN11 plays a major role in the activation of RAS-MAP kinase pathway, although the precise role is not yet clear.
Activated FGFR3:p-FRS:PTPN11 [plasma membrane] + 2 ATP [cytosol] → 2 ADP [cytosol] + Activated FGFR3:p-FRS:p-PTPN11 [plasma membrane]
Enzyme or catalyst: Activated FGFR3:p-FRS:PTPN11 [plasma membrane], protein tyrosine kinase activity (EC 2.7.10.2)
Where:
  Activated FGFR3:p-FRS:p-PTPN11 = complex of Activated FGFR3:p-FRS, p-Y542,Y580-PTPN11
  p-Y542,Y580-PTPN11: with O4'-phospho-L-tyrosine at 542, O4'-phospho-L-tyrosine at 580
Evidence (PubMed): 9299490, 18373495, 14534538
Followed by: step 7
Leads on, in another pathway, to: Activated FGFR3:p-FRS2:p-PPTN11 binds GRB2:GAB1:PI3KR1 (in PI-3K cascade:FGFR3); p-CBL:GRB2 binds p-FRS2:activated FGFR3 (in Negative regulation of FGFR3 signaling)

(7) Activated FGFR3:p-FRS:p-PTPN11 activates RAS nucleotide exchange
RAS nucleotide is stimulated downstream of activated FGFR3 in a p-PTPN11-dependent manner. The phosphatase activity of PTPN11 is required for activation of the RAS-MAP kinase pathway, although the mechanism for RAS pathway activation is not yet clear (Hadari et al, 1998; reviewed in Mohi et al, 2007; Gotoh et al, 2008).
p21 RAS:GDP [plasma membrane] + GTP [cytosol] → GDP [cytosol] + p21 RAS:GTP [plasma membrane]
Activated by: Activated FGFR3:p-FRS:p-PTPN11 [plasma membrane]
Where:
  p21 RAS:GDP = complex of GDP, mature p21 RAS
  mature p21 RAS = any of S-Farn-Me-PalmS KRAS4A, S-Farn-Me PalmS NRAS, S-Farn-Me-2xPalmS HRAS, S-Farn-Me KRAS4B
  S-Farn-Me-PalmS KRAS4A: with S-farnesyl-L-cysteine methyl ester at 186, S-palmitoyl-L-cysteine at 180
  S-Farn-Me PalmS NRAS: with S-farnesyl-L-cysteine methyl ester at 186, S-palmitoyl-L-cysteine at 181
  S-Farn-Me-2xPalmS HRAS: with S-farnesyl-L-cysteine methyl ester at 186, S-palmitoyl-L-cysteine at 181, S-palmitoyl-L-cysteine at 184
  S-Farn-Me KRAS4B: with S-farnesyl-L-cysteine methyl ester at 185
  p21 RAS:GTP = complex of GTP, mature p21 RAS
Evidence (PubMed): 18452557, 17227708, 9632781

(8) Activated FGFR3:pFRS binds GRB2:SOS1
Tyrosine phosphorylated FRS2 recruits GRB2:SOS1 complex by means of the SH3 domain of GRB2, leading to RAS-MAP kinase activation. The FRS2:GRB2-mediated pathway plays a minor role in the activation of RAS-MAP kinase pathway compared to that mediated by FRS2:PPTN11.
GRB2-1:SOS1 [cytosol] + Activated FGFR3:p-FRS [plasma membrane] → Activated FGFR3:p-FRS:GRB2:SOS1 [plasma membrane]
Where:
  GRB2-1:SOS1 = complex of GRB2-1, SOS1
  Activated FGFR3:p-FRS:GRB2:SOS1 = complex of GRB2-1:SOS1, Activated FGFR3:p-FRS
Evidence (PubMed): 11353842, 11447289, 7559490, 8780727, 9182757
Followed by: step 9
Leads on, in another pathway, to: RAS GEFs promote RAS nucleotide exchange (in RAF/MAP kinase cascade)

(9) Activated FGFR3:p-FRS2:GRB2:SOS1 activates RAS nucleotide exchange
SOS, recruited by GRB2:p-FRS2 to activated FGFR, activates RAS nucleotide exchange from the inactive GDP-bound to the active GTP-bound state.
p21 RAS:GDP [plasma membrane] + GTP [cytosol] → GDP [cytosol] + p21 RAS:GTP [plasma membrane]
Enzyme or catalyst: Activated FGFR3:p-FRS:GRB2:SOS1 [plasma membrane], guanyl-nucleotide exchange factor activity
Evidence (PubMed): 8493579

Genes (20): FGF1, FGF16, FGF17, FGF18, FGF2, FGF20, FGF23, FGF4, FGF5, FGF8, FGF9, FGFR3, FRS2, FRS3, GRB2, HRAS, KRAS, NRAS, PTPN11, SOS1